Target: CSTF2T
Organism: Homo sapiens
Identifier: Q9H0L4
Protein name: Cleavage stimulation factor subunit 2 tau variant

Regulation collected from pathway and interaction resources:
ATM (Serine-protein kinase ATM) acts on CSTF2T [SPIKE; PMID 17525332]
Signalling regulators without a cited paper, each activates CSTF2T: CDKL5 [Wang]; NEK4 [PhosphoNetworks, Wang]
FOXP3 (Forkhead box protein P3) regulates transcription of CSTF2T [HTRIdb; PMID 20554955]
Binding partners, no direction known: UBQLN1 [HPRD, HuRI, IntAct, SPIKE; PMID 16189514, 25416956, 32296183, 16713569]; UBQLN4 [HPRD, SPIKE; PMID 16713569]

Intercellular roles and location: intracellular